TRAF6-TAK1 complex

Organism: Homo sapiens

Subunits:
Mitogen-activated protein kinase kinase kinase 7 (MAP3K7, UniProt O43318), EC 2.7.11.25. Serine/threonine kinase which acts as an essential component of the MAP kinase signal transduction pathway. Plays an important role in the cascades of cellular responses evoked by changes in the environment. Mediates signal transduction of TRAF6, various cytokines including interleukin-1 (IL-1), transforming growth factor-beta (TGFB), TGFB-related factors like BMP2 and BMP4, toll-like receptors (TLR), tumor necrosis factor receptor CD40 and B-cell receptor (BCR). Ceramides are also able to activate MAP3K7/TAK1. Once activated, acts as an upstream activator of the MKK/JNK signal transduction cascade and the p38 MAPK signal transduction cascade through the phosphorylation and activation of several MAP kinase kinases like MAP2K1/MEK1, MAP2K3/MKK3, MAP2K6/MKK6 and MAP2K7/MKK7. These MAP2Ks in turn activate p38 MAPKs, c-jun N-terminal kinases (JNKs) and I-kappa-B kinase complex (IKK). Both p38 MAPK and JNK pathways control the transcription factors activator protein-1 (AP-1), while nuclear factor-kappa B is activated by IKK. MAP3K7 activates also IKBKB and MAPK8/JNK1 in response to TRAF6 signaling and mediates BMP2-induced apoptosis. In osmotic stress signaling, plays a major role in the activation of MAPK8/JNK1, but not that of NF-kappa-B. Promotes TRIM5 capsid-specific restriction activity.
TNF receptor-associated factor 6 (TRAF6, UniProt Q9Y4K3), EC 2.3.2.27. E3 ubiquitin ligase that, together with UBE2N and UBE2V1, mediates the synthesis of 'Lys-63'-linked-polyubiquitin chains conjugated to proteins, such as IKBKG, IRAK1, AKT1 and AKT2. Also mediates ubiquitination of free/unanchored polyubiquitin chain that leads to MAP3K7 activation. Leads to the activation of NF-kappa-B and JUN. May be essential for the formation of functional osteoclasts. Seems to also play a role in dendritic cells (DCs) maturation and/or activation. Represses c-Myb-mediated transactivation, in B-lymphocytes. Adapter protein that seems to play a role in signal transduction initiated via TNF receptor, IL-1 receptor and IL-17 receptor. Regulates osteoclast differentiation by mediating the activation of adapter protein complex 1 (AP-1) and NF-kappa-B, in response to RANK-L stimulation. Together with MAP3K8, mediates CD40 signals that activate ERK in B-cells and macrophages, and thus may play a role in the regulation of immunoglobulin production.